(5Z,8Z,11Z,14Z)-eicosatetraenoate + reduced [NADPH--hemoprotein reductase] + O2 = (11R)-hydroxy-(5Z,8Z,12E,14Z)-eicosatetraenoate + oxidized [NADPH--hemoprotein reductase] + H2O + H(+)
Rhea reaction RHEA:52492

Participants:
- (5Z,8Z,11Z,14Z)-eicosatetraenoate [arachidonate]: CHEBI:32395; formula C20H31O2, charge -1; SMILES CCCCC/C=C\C/C=C\C/C=C\C/C=C\CCCC(=O)[O-]
- reduced [NADPH--hemoprotein reductase]: GENERIC:11964; reactive part FMNH2 (CHEBI:57618)
- O2 [dioxygen]: CHEBI:15379; formula O2, charge 0; SMILES O=O
- (11R)-hydroxy-(5Z,8Z,12E,14Z)-eicosatetraenoate [11(R)-HETE(1−)]: CHEBI:78836; formula C20H31O3, charge -1; SMILES CCCCC/C=C\C=C\[C@H](O)C/C=C\C/C=C\CCCC(=O)[O-]
- oxidized [NADPH--hemoprotein reductase]: GENERIC:11965; reactive part FMN (CHEBI:58210)
- H2O [water]: CHEBI:15377; formula H2O, charge 0; SMILES O
- H(+) [hydron]: CHEBI:15378; formula H, charge 1; SMILES [H+]
Reaction SMILES (left to right): CCCCC/C=C\C/C=C\C/C=C\C/C=C\CCCC(=O)[O-].CC1=C(C)C=C2C(=C1)NC1=C(NC(=O)NC1=O)N2C[C@H](O)[C@H](O)[C@H](O)COP(=O)([O-])[O-].O=O>>CCCCC/C=C\C=C\[C@H](O)C/C=C\C/C=C\CCCC(=O)[O-].CC1=C(C)C=C2C(=C1)/N=C1/C(=O)[N-]C(=O)N=C1N2C[C@H](O)[C@H](O)[C@H](O)COP(=O)([O-])[O-].[H]O[H].[H+]
Status: approved, chemically balanced.

Enzymes curated in Swiss-Prot (1 proteins, 1 organisms):
- Homo sapiens (Human): CYP2C9, Cytochrome P450 2C9 (P11712; physiological direction left-to-right; experimental; PMID:9866708)

Literature: PMID:9866708
